Curated chemical-gene interactions, Comparative Toxicogenomics Database (part 11 of 37)
Organism: Rattus norvegicus

- [the compound co-treated with bisphenol F co-treated with bisphenol S] results in decreased expression of ATXN2L mRNA (PMID 36041667)
- [the compound co-treated with Genistein] results in decreased methylation of AUH gene (PMID 28505145)
- [the compound co-treated with bisphenol F co-treated with bisphenol S] results in decreased expression of AUP1 mRNA (PMID 36041667)
- [the compound co-treated with bisphenol F co-treated with bisphenol S] results in increased expression of AURKA mRNA (PMID 36041667)
- Curcumin inhibits the reaction [the compound results in decreased expression of AXIN1 mRNA] (PMID 25963729)
- [the compound co-treated with Fructose] results in decreased expression of AZGP1 protein (PMID 31661889)
- [the compound co-treated with tributyltin] results in increased expression of B3GALNT1 mRNA (PMID 31129395)
- [the compound co-treated with bisphenol F co-treated with bisphenol S] results in decreased expression of B3GNT2 mRNA (PMID 36041667)
- [the compound co-treated with bisphenol F co-treated with bisphenol S] results in increased expression of B3GNT5 mRNA (PMID 36041667)
- [the compound co-treated with bisphenol F co-treated with bisphenol S] results in decreased expression of B4GALT2 mRNA (PMID 36041667)
- [the compound co-treated with Diethylhexyl Phthalate co-treated with Dibutyl Phthalate] affects the methylation of B4GALT2 promoter (PMID 23359474)
- [the compound co-treated with Genistein] results in decreased methylation of B4GALT6 gene (PMID 28505145)
- [the compound co-treated with bisphenol F co-treated with bisphenol S] results in decreased expression of B9D1 mRNA (PMID 36041667)
- [the compound co-treated with bisphenol F co-treated with bisphenol S] results in decreased expression of BABAM1 mRNA (PMID 36041667)
- [the compound co-treated with bisphenol F co-treated with bisphenol S] results in increased expression of BABAM2 mRNA (PMID 36041667)
- [the compound co-treated with Diethylhexyl Phthalate co-treated with Dibutyl Phthalate] affects the methylation of BACC1 promoter (PMID 23359474)
- [the compound co-treated with Estradiol] results in decreased expression of BACC1 mRNA (PMID 26496021)
- [the compound co-treated with bisphenol F co-treated with bisphenol S] results in increased expression of BACE1 mRNA (PMID 36041667)
- [the compound co-treated with Genistein] results in increased methylation of BAG4 gene (PMID 28505145)
- [the compound co-treated with bisphenol F co-treated with bisphenol S] results in decreased expression of BAG6 mRNA (PMID 36041667)
- [the compound co-treated with tributyltin] results in increased expression of BAIAP2L1 mRNA (PMID 31129395)
- [the compound co-treated with bisphenol F co-treated with bisphenol S] results in increased expression of BAIAP3 mRNA (PMID 36041667)
- [the compound co-treated with Estradiol] results in decreased expression of BAMBI mRNA (PMID 26496021)
- [the compound co-treated with bisphenol F co-treated with bisphenol S] results in increased expression of BANP mRNA (PMID 36041667)
- [the compound co-treated with Diethylhexyl Phthalate co-treated with Dibutyl Phthalate] affects the methylation of BATF promoter (PMID 23359474)
- 18alpha-glycyrrhetinic acid affects the reaction [the compound results in increased expression of BAX protein] (PMID 39722417)
- 18alpha-glycyrrhetinic acid inhibits the reaction [the compound results in increased expression of BAX] (PMID 35699857)
- Acetylcysteine inhibits the reaction [the compound results in increased expression of BAX protein] (PMID 27189055)
- [the compound co-treated with bisphenol F co-treated with bisphenol S] results in decreased expression of BAX mRNA (PMID 36041667)
- Curcumin inhibits the reaction [the compound results in increased expression of BAX mRNA] (PMID 25963729)
- Fluvastatin inhibits the reaction [the compound results in increased expression of BAX protein] (PMID 35465754)
- Fluvastatin promotes the reaction [taxifolin inhibits the reaction [the compound results in increased expression of BAX protein]] (PMID 35465754)
- Glycyrrhetinic Acid promotes the reaction [the compound results in increased expression of BAX protein] (PMID 38348715)
- Lycopene inhibits the reaction [the compound results in increased expression of BAX mRNA] (PMID 32153214)
- p-coumaric acid inhibits the reaction [the compound results in increased expression of BAX protein] (PMID 38513920)
- taxifolin inhibits the reaction [the compound results in increased expression of BAX protein] (PMID 35465754)
- taxifolin promotes the reaction [Fluvastatin inhibits the reaction [the compound results in increased expression of BAX protein]] (PMID 35465754)
- Zinc Oxide inhibits the reaction [the compound results in increased expression of BAX mRNA] (PMID 37682394)
- [the compound co-treated with bisphenol F co-treated with bisphenol S] results in decreased expression of BAZ2A mRNA (PMID 36041667)
- [the compound co-treated with tributyltin] results in increased expression of BAZ2A mRNA (PMID 31129395)
- [the compound co-treated with tributyltin] results in increased expression of BBIP1 mRNA (PMID 31129395)
- [the compound co-treated with tributyltin] results in increased expression of BBS2 mRNA (PMID 31129395)
- [the compound co-treated with bisphenol F co-treated with bisphenol S] results in increased expression of BCAN mRNA (PMID 36041667)
- [the compound co-treated with bisphenol F co-treated with bisphenol S] results in decreased expression of BCAR1 mRNA (PMID 36041667)
- [the compound co-treated with Genistein] results in increased methylation of BCAR1 gene (PMID 28505145)
- [the compound co-treated with Testosterone] results in increased expression of BCAT1 mRNA (PMID 26496021)
- [the compound co-treated with tributyltin] results in decreased expression of BCAT1 mRNA (PMID 31129395)
- [the compound co-treated with Diethylhexyl Phthalate co-treated with Dibutyl Phthalate] affects the methylation of BCAT2 promoter (PMID 23359474)
- [the compound co-treated with Estradiol] results in decreased expression of BCAT2 mRNA (PMID 26496021)
- [the compound co-treated with Testosterone] results in increased expression of BCAT2 mRNA (PMID 26496021)
- [the compound co-treated with NG-Nitroarginine Methyl Ester] results in increased activity of BCHE protein (PMID 32172062)
- naringin inhibits the reaction [[the compound co-treated with NG-Nitroarginine Methyl Ester] results in increased activity of BCHE protein] (PMID 32172062)
- naringin inhibits the reaction [the compound results in increased activity of BCHE protein] (PMID 32810514)
- [the compound co-treated with bisphenol F co-treated with bisphenol S] results in decreased expression of BCKDHA mRNA (PMID 36041667)
- 18alpha-glycyrrhetinic acid inhibits the reaction [the compound results in decreased expression of BCL2] (PMID 35699857)
- 18alpha-glycyrrhetinic acid inhibits the reaction [the compound results in decreased expression of BCL2 protein] (PMID 39722417)
- [the compound co-treated with 4-nonylphenol] results in decreased expression of BCL2 mRNA (PMID 30228064)
- Curcumin inhibits the reaction [the compound results in decreased expression of BCL2 mRNA] (PMID 25963729)
- Fluvastatin inhibits the reaction [the compound results in decreased expression of BCL2 protein] (PMID 35465754)
- Fluvastatin promotes the reaction [taxifolin inhibits the reaction [the compound results in decreased expression of BCL2 protein]] (PMID 35465754)
- Glycyrrhetinic Acid inhibits the reaction [the compound results in decreased expression of BCL2 protein] (PMID 38348715)
- Lycopene inhibits the reaction [the compound results in decreased expression of BCL2 mRNA] (PMID 32153214)
- NR4A1 protein inhibits the reaction [the compound results in decreased expression of BCL2 protein] (PMID 33582411)
- [p-coumaric acid co-treated with the compound] results in increased expression of BCL2 protein (PMID 38513920)
- taxifolin inhibits the reaction [the compound results in decreased expression of BCL2 protein] (PMID 35465754)
- taxifolin promotes the reaction [Fluvastatin inhibits the reaction [the compound results in decreased expression of BCL2 protein]] (PMID 35465754)
- Zinc Oxide inhibits the reaction [the compound results in decreased expression of BCL2 mRNA] (PMID 37682394)
- [the compound co-treated with bisphenol F co-treated with bisphenol S] results in decreased expression of BCL7B mRNA (PMID 36041667)
- [the compound co-treated with Diethylhexyl Phthalate co-treated with Dibutyl Phthalate] affects the methylation of BCL9L promoter (PMID 23359474)
- [the compound co-treated with bisphenol F co-treated with bisphenol S] results in decreased expression of BCO1 mRNA (PMID 36041667)
- [the compound co-treated with bisphenol F co-treated with bisphenol S] results in increased expression of BCO2 mRNA (PMID 36041667)
- [the compound co-treated with Estradiol] results in decreased expression of BCORL1 mRNA (PMID 26496021)
- [the compound co-treated with Estradiol] results in decreased expression of BCS1L mRNA (PMID 26496021)
- [the compound co-treated with enzacamene co-treated with octylmethoxycinnamate co-treated with butylparaben] results in decreased expression of BDNF mRNA (PMID 25607892)
- Lycopene inhibits the reaction [the compound results in decreased expression of BDNF protein] (PMID 32153214)
- [the compound co-treated with bisphenol F co-treated with bisphenol S] results in decreased expression of BECN1 mRNA (PMID 36041667)
- Fluvastatin inhibits the reaction [the compound results in decreased expression of BECN1 protein] (PMID 35465754)
- Fluvastatin promotes the reaction [taxifolin inhibits the reaction [the compound results in decreased expression of BECN1 protein]] (PMID 35465754)
- taxifolin inhibits the reaction [the compound results in decreased expression of BECN1 protein] (PMID 35465754)
- taxifolin promotes the reaction [Fluvastatin inhibits the reaction [the compound results in decreased expression of BECN1 protein]] (PMID 35465754)
- [the compound co-treated with bisphenol F co-treated with bisphenol S] results in decreased expression of BEGAIN mRNA (PMID 36041667)
- [the compound co-treated with Diethylhexyl Phthalate co-treated with Dibutyl Phthalate] affects the methylation of BEST2 promoter (PMID 23359474)
- [the compound co-treated with bisphenol F co-treated with bisphenol S] results in increased expression of BEX3 mRNA (PMID 36041667)
- [the compound co-treated with Estradiol] results in decreased expression of BEX3 mRNA (PMID 26496021)
- TGFB1 protein inhibits the reaction [the compound results in decreased expression of BGLAP mRNA] (PMID 34097993)
- [the compound co-treated with Estradiol] results in increased expression of BICD1 mRNA (PMID 26496021)
- [the compound co-treated with Estradiol] results in decreased expression of BICD2 mRNA (PMID 26496021)
- [the compound co-treated with bisphenol F co-treated with bisphenol S] results in decreased expression of BICDL2 mRNA (PMID 36041667)
- [the compound co-treated with bisphenol F co-treated with bisphenol S] results in decreased expression of BIN1 mRNA (PMID 36041667)
- [the compound co-treated with bisphenol F co-treated with bisphenol S] results in decreased expression of BIRC2 mRNA (PMID 36041667)
- [the compound co-treated with Estradiol] results in increased expression of BIRC2 mRNA (PMID 26496021)
- [the compound co-treated with Diethylhexyl Phthalate co-treated with Dibutyl Phthalate] affects the methylation of BIRC6 promoter (PMID 23359474)
- [the compound co-treated with bisphenol F co-treated with bisphenol S] results in decreased expression of BLCAP mRNA (PMID 36041667)
- [the compound co-treated with Estradiol] results in increased expression of BMP3 mRNA (PMID 26496021)
- [the compound co-treated with Estradiol] results in increased expression of BMP6 mRNA (PMID 26496021)
- [the compound co-treated with Estradiol] results in decreased expression of BMP7 mRNA (PMID 26496021)
- [the compound co-treated with Estradiol] results in decreased expression of BMPR1B mRNA (PMID 26496021)
- [the compound co-treated with tributyltin] results in increased expression of BMPR1B mRNA (PMID 31129395)
- [the compound co-treated with bisphenol F co-treated with bisphenol S] results in increased expression of BMYC mRNA (PMID 36041667)
- [the compound co-treated with bisphenol F co-treated with bisphenol S] results in decreased expression of BNC1 mRNA (PMID 36041667)
- [the compound co-treated with Genistein] results in increased methylation of BNIP3 gene (PMID 28505145)
- [the compound co-treated with tributyltin] results in increased expression of BOD1L1 mRNA (PMID 31129395)
- [the compound co-treated with bisphenol F co-treated with bisphenol S] results in decreased expression of BOLA1 mRNA (PMID 36041667)
- [the compound co-treated with bisphenol F co-treated with bisphenol S] results in increased expression of BOLA3 mRNA (PMID 36041667)
- [the compound co-treated with bisphenol F co-treated with bisphenol S] results in increased expression of BPNT2 mRNA (PMID 36041667)
- [the compound co-treated with bisphenol F co-treated with bisphenol S] results in decreased expression of BRD1 mRNA (PMID 36041667)
- [the compound co-treated with bisphenol F co-treated with bisphenol S] results in decreased expression of BRD3 mRNA (PMID 36041667)
- [the compound co-treated with Estradiol] results in decreased expression of BRI3BP mRNA (PMID 26496021)
- [the compound co-treated with bisphenol F co-treated with bisphenol S] results in decreased expression of BRINP1 mRNA (PMID 36041667)
- [the compound co-treated with bisphenol F co-treated with bisphenol S] results in decreased expression of BRIP1 mRNA (PMID 36041667)
- [the compound co-treated with Diethylhexyl Phthalate co-treated with Dibutyl Phthalate] affects the methylation of BROX promoter (PMID 23359474)
- [the compound co-treated with Estradiol] results in decreased expression of BRPF1 mRNA (PMID 26496021)
- [the compound co-treated with Estradiol] results in increased expression of BRSK2 mRNA (PMID 26496021)
- [the compound co-treated with Testosterone] results in increased expression of BRWD3 mRNA (PMID 26496021)
- [the compound co-treated with bisphenol F co-treated with bisphenol S] results in increased expression of BSCL2 mRNA (PMID 36041667)
- [the compound co-treated with bisphenol F co-treated with bisphenol S] results in decreased expression of BSG mRNA (PMID 36041667)
- [the compound co-treated with Testosterone] results in increased expression of BSG mRNA (PMID 26496021)
- [the compound co-treated with enzacamene co-treated with octylmethoxycinnamate co-treated with butylparaben co-treated with Androgen Antagonists co-treated with Acetaminophen] results in decreased expression of BSN mRNA (PMID 25607892)
- [the compound co-treated with tributyltin] results in increased expression of BSN mRNA (PMID 31129395)
- [the compound co-treated with Estradiol] results in increased expression of BST1 mRNA (PMID 26496021)
- [the compound co-treated with bisphenol F co-treated with bisphenol S] results in decreased expression of BTAF1 mRNA (PMID 36041667)
- [the compound co-treated with Testosterone] results in increased expression of BTBD10 mRNA (PMID 26496021)
- [the compound co-treated with Estradiol] results in increased expression of BTC mRNA (PMID 26496021)
- [the compound co-treated with bisphenol F co-treated with bisphenol S] results in increased expression of BTD mRNA (PMID 36041667)
- [the compound co-treated with bisphenol F co-treated with bisphenol S] results in increased expression of BTF3 mRNA (PMID 36041667)
- [the compound co-treated with Testosterone] results in increased expression of BTF3-PS1 mRNA (PMID 26496021)
- [the compound co-treated with bisphenol F co-treated with bisphenol S] results in increased expression of BTG1 mRNA (PMID 36041667)
- [the compound co-treated with Testosterone] results in increased expression of BTG1C mRNA (PMID 26496021)
- [the compound co-treated with bisphenol F co-treated with bisphenol S] results in increased expression of BUD31 mRNA (PMID 36041667)
- [the compound co-treated with Estradiol] results in increased expression of BZW1 mRNA (PMID 26496021)
- [the compound co-treated with tributyltin] results in increased expression of C10H17ORF58 mRNA (PMID 31129395)
- [the compound co-treated with bisphenol F co-treated with bisphenol S] results in decreased expression of C10H5ORF15 mRNA (PMID 36041667)
- [the compound co-treated with Testosterone] results in increased expression of C10H5ORF15 mRNA (PMID 26496021)
- [the compound co-treated with Estradiol] results in increased expression of C13H1ORF105 mRNA (PMID 26496021)
- [the compound co-treated with bisphenol F co-treated with bisphenol S] results in decreased expression of C13H1ORF53 mRNA (PMID 36041667)
- [the compound co-treated with bisphenol F co-treated with bisphenol S] results in decreased expression of C1H11ORF16 mRNA (PMID 36041667)
- [the compound co-treated with Testosterone] results in increased expression of C1H11ORF24 mRNA (PMID 26496021)
- [the compound co-treated with bisphenol F co-treated with bisphenol S] results in increased expression of C1H11ORF58 mRNA (PMID 36041667)
- [the compound co-treated with bisphenol F co-treated with bisphenol S] results in decreased expression of C1H15ORF40 mRNA (PMID 36041667)
- [the compound co-treated with bisphenol F co-treated with bisphenol S] results in decreased expression of C1H19ORF81 mRNA (PMID 36041667)
- [the compound co-treated with bisphenol F co-treated with bisphenol S] results in decreased expression of C1QL1 mRNA (PMID 36041667)
- [the compound co-treated with tributyltin] results in decreased expression of C1RL mRNA (PMID 31129395)
- [the compound co-treated with Genistein] results in increased methylation of C1S gene (PMID 28505145)
- [the compound co-treated with bisphenol F co-treated with bisphenol S] results in decreased expression of C20H21ORF58 mRNA (PMID 36041667)
- [the compound co-treated with bisphenol F co-treated with bisphenol S] results in decreased expression of C2CD2L mRNA (PMID 36041667)
- [the compound co-treated with Estradiol] results in increased expression of C2H4ORF33 mRNA (PMID 26496021)
- [the compound co-treated with bisphenol F co-treated with bisphenol S] results in decreased expression of C2H4ORF46 mRNA (PMID 36041667)
- [the compound co-treated with bisphenol F co-treated with bisphenol S] results in decreased expression of C3H11ORF96 mRNA (PMID 36041667)
- [the compound co-treated with Genistein] results in increased methylation of C3H20ORF144 gene (PMID 28505145)
- [the compound co-treated with Diethylhexyl Phthalate co-treated with Dibutyl Phthalate] affects the methylation of C4A promoter (PMID 23359474)
- [the compound co-treated with tributyltin] results in decreased expression of C5 mRNA (PMID 31129395)
- [the compound co-treated with Estradiol] results in increased expression of C5H1ORF210 mRNA (PMID 26496021)
- [the compound co-treated with bisphenol F co-treated with bisphenol S] results in decreased expression of C5H1ORF216 mRNA (PMID 36041667)
- [the compound co-treated with bisphenol F co-treated with bisphenol S] results in increased expression of C8H15ORF61 mRNA (PMID 36041667)
- [the compound co-treated with bisphenol F co-treated with bisphenol S] results in increased expression of C9 mRNA (PMID 36041667)
- [the compound co-treated with bisphenol F co-treated with bisphenol S] results in decreased expression of CABIN1 mRNA (PMID 36041667)
- [the compound co-treated with Diethylhexyl Phthalate co-treated with Dibutyl Phthalate] affects the methylation of CABLES1 promoter (PMID 23359474)
- [the compound co-treated with bisphenol F co-treated with bisphenol S] results in decreased expression of CABP1 mRNA (PMID 36041667)
- [the compound co-treated with enzacamene co-treated with octylmethoxycinnamate co-treated with butylparaben] results in increased expression of CACNA1A mRNA (PMID 25607892)
- [the compound co-treated with bisphenol F co-treated with bisphenol S] results in decreased expression of CACNA1B mRNA (PMID 36041667)
- [the compound co-treated with enzacamene co-treated with octylmethoxycinnamate co-treated with butylparaben co-treated with Androgen Antagonists co-treated with Acetaminophen] affects the expression of CACNA1C mRNA (PMID 25607892)
- [the compound co-treated with enzacamene co-treated with octylmethoxycinnamate co-treated with butylparaben] results in decreased expression of CACNA1C mRNA (PMID 25607892)
- [the compound co-treated with enzacamene co-treated with octylmethoxycinnamate co-treated with butylparaben co-treated with Androgen Antagonists co-treated with Acetaminophen] results in increased expression of CACNA1D mRNA (PMID 25607892)
- [the compound co-treated with enzacamene co-treated with octylmethoxycinnamate co-treated with butylparaben] results in increased expression of CACNA1D mRNA (PMID 25607892)
- [the compound co-treated with Estradiol] results in decreased expression of CACNA1D mRNA (PMID 26496021)
- [the compound co-treated with Testosterone] results in increased expression of CACNA1D mRNA (PMID 26496021)
- [the compound co-treated with enzacamene co-treated with octylmethoxycinnamate co-treated with butylparaben] results in decreased expression of CACNA1E mRNA (PMID 25607892)
- [the compound co-treated with enzacamene co-treated with octylmethoxycinnamate co-treated with butylparaben] results in decreased expression of CACNA1F mRNA (PMID 25607892)
- [the compound co-treated with enzacamene co-treated with octylmethoxycinnamate co-treated with butylparaben co-treated with Androgen Antagonists co-treated with Acetaminophen] results in decreased expression of CACNA1G mRNA (PMID 25607892)
- [the compound co-treated with enzacamene co-treated with octylmethoxycinnamate co-treated with butylparaben] results in increased expression of CACNA1G mRNA (PMID 25607892)
- [the compound co-treated with enzacamene co-treated with octylmethoxycinnamate co-treated with butylparaben] results in decreased expression of CACNA1H mRNA (PMID 25607892)
- [the compound co-treated with tributyltin] results in decreased expression of CACNA1H mRNA (PMID 31129395)
- [the compound co-treated with enzacamene co-treated with octylmethoxycinnamate co-treated with butylparaben co-treated with Androgen Antagonists co-treated with Acetaminophen] results in decreased expression of CACNA1I mRNA (PMID 25607892)
- [the compound co-treated with enzacamene co-treated with octylmethoxycinnamate co-treated with butylparaben co-treated with Androgen Antagonists co-treated with Acetaminophen] results in increased expression of CACNA2D1 mRNA (PMID 25607892)
- [the compound co-treated with enzacamene co-treated with octylmethoxycinnamate co-treated with butylparaben] results in decreased expression of CACNA2D1 mRNA (PMID 25607892)
- [the compound co-treated with enzacamene co-treated with octylmethoxycinnamate co-treated with butylparaben co-treated with Androgen Antagonists co-treated with Acetaminophen] results in increased expression of CACNA2D2 mRNA (PMID 25607892)
- [the compound co-treated with enzacamene co-treated with octylmethoxycinnamate co-treated with butylparaben] results in increased expression of CACNA2D2 mRNA (PMID 25607892)
- [the compound co-treated with enzacamene co-treated with octylmethoxycinnamate co-treated with butylparaben co-treated with Androgen Antagonists co-treated with Acetaminophen] affects the expression of CACNA2D3 mRNA (PMID 25607892)
- [the compound co-treated with enzacamene co-treated with octylmethoxycinnamate co-treated with butylparaben] results in increased expression of CACNA2D3 mRNA (PMID 25607892)
- [the compound co-treated with enzacamene co-treated with octylmethoxycinnamate co-treated with butylparaben] results in increased expression of CACNB1 mRNA (PMID 25607892)
- [the compound co-treated with Genistein] results in increased methylation of CACNB1 gene (PMID 28505145)
- [the compound co-treated with enzacamene co-treated with octylmethoxycinnamate co-treated with butylparaben co-treated with Androgen Antagonists co-treated with Acetaminophen] results in decreased expression of CACNB2 mRNA (PMID 25607892)
- [the compound co-treated with enzacamene co-treated with octylmethoxycinnamate co-treated with butylparaben] results in increased expression of CACNB2 mRNA (PMID 25607892)
- [the compound co-treated with enzacamene co-treated with octylmethoxycinnamate co-treated with butylparaben co-treated with Androgen Antagonists co-treated with Acetaminophen] results in increased expression of CACNB3 mRNA (PMID 25607892)
- [the compound co-treated with enzacamene co-treated with octylmethoxycinnamate co-treated with butylparaben] results in increased expression of CACNB3 mRNA (PMID 25607892)
- [the compound co-treated with enzacamene co-treated with octylmethoxycinnamate co-treated with butylparaben] results in increased expression of CACNG2 mRNA (PMID 25607892)
- [the compound co-treated with enzacamene co-treated with octylmethoxycinnamate co-treated with butylparaben] results in decreased expression of CACNG5 mRNA (PMID 25607892)
- [the compound co-treated with enzacamene co-treated with octylmethoxycinnamate co-treated with butylparaben co-treated with Androgen Antagonists co-treated with Acetaminophen] results in decreased expression of CACNG6 mRNA (PMID 25607892)
- [the compound co-treated with enzacamene co-treated with octylmethoxycinnamate co-treated with butylparaben] results in decreased expression of CACNG6 mRNA (PMID 25607892)
- [the compound co-treated with Testosterone] results in decreased expression of CACNG6 mRNA (PMID 26496021)
- [the compound co-treated with enzacamene co-treated with octylmethoxycinnamate co-treated with butylparaben] results in decreased expression of CACNG8 mRNA (PMID 25607892)
- [the compound co-treated with Estradiol] results in decreased expression of CADM1 mRNA (PMID 26496021)
- [the compound co-treated with tributyltin] results in increased expression of CADPS2 mRNA (PMID 31129395)
- [the compound co-treated with Diethylhexyl Phthalate co-treated with Dibutyl Phthalate] affects the methylation of CALCA promoter (PMID 23359474)
- [the compound co-treated with Butter] affects the expression of CALCB mRNA (PMID 28487351)
- [the compound co-treated with Diethylhexyl Phthalate co-treated with Dibutyl Phthalate] affects the methylation of CALCOCO1 promoter (PMID 23359474)
- [the compound co-treated with Estradiol] results in increased expression of CALM2 mRNA (PMID 26496021)
- [the compound co-treated with tributyltin] results in decreased expression of CALR3 mRNA (PMID 31129395)
- [the compound co-treated with bisphenol F co-treated with bisphenol S] results in increased expression of CALY mRNA (PMID 36041667)
- [the compound co-treated with bisphenol F co-treated with bisphenol S] results in decreased expression of CAMK1 mRNA (PMID 36041667)
- [the compound co-treated with enzacamene co-treated with octylmethoxycinnamate co-treated with butylparaben co-treated with Androgen Antagonists co-treated with Acetaminophen] results in increased expression of CAMK2B mRNA (PMID 25607892)
- [the compound co-treated with tributyltin] results in increased expression of CAMK2B mRNA (PMID 31129395)
- [the compound co-treated with Estradiol] results in increased expression of CAMK2D mRNA (PMID 26496021)
- [the compound co-treated with Estradiol] results in decreased expression of CAMK2G mRNA (PMID 26496021)
- [the compound co-treated with bisphenol F co-treated with bisphenol S] results in increased expression of CAMKV mRNA (PMID 36041667)
- [the compound co-treated with tributyltin] results in increased expression of CAMTA1 mRNA (PMID 31129395)
- [the compound co-treated with bisphenol F co-treated with bisphenol S] results in decreased expression of CAMTA2 mRNA (PMID 36041667)
- [the compound co-treated with Estradiol] results in decreased expression of CAND1 mRNA (PMID 26496021)
- [the compound co-treated with bisphenol F co-treated with bisphenol S] results in decreased expression of CAPN10 mRNA (PMID 36041667)
- [the compound co-treated with tributyltin] results in decreased expression of CAPN12 mRNA (PMID 31129395)
- [the compound co-treated with Estradiol] results in increased expression of CAPN13 mRNA (PMID 26496021)
- [the compound co-treated with Testosterone] results in decreased expression of CAPN13 mRNA (PMID 26496021)
- [the compound co-treated with Estradiol] results in increased expression of CAPN5 mRNA (PMID 26496021)
- [the compound co-treated with Estradiol] results in increased expression of CAPZA1-PS1 mRNA (PMID 26496021)
- [the compound co-treated with bisphenol F co-treated with bisphenol S] results in decreased expression of CAPZB mRNA (PMID 36041667)
- [the compound co-treated with bisphenol F co-treated with bisphenol S] results in decreased expression of CAR11 mRNA (PMID 36041667)
- [the compound co-treated with Estradiol] results in increased expression of CAR12 mRNA (PMID 26496021)
- [the compound co-treated with bisphenol F co-treated with bisphenol S] results in decreased expression of CAR5A mRNA (PMID 36041667)
- [the compound co-treated with Butter] affects the expression of CAR7 mRNA (PMID 28487351)
- [the compound co-treated with Butter] affects the methylation of CAR7 promoter (PMID 28487351)
- [the compound co-treated with Testosterone] results in decreased expression of CAR8 mRNA (PMID 26496021)
- [the compound co-treated with Genistein] results in increased methylation of CARHSP1 gene (PMID 28505145)
- [the compound co-treated with bisphenol F co-treated with bisphenol S] results in decreased expression of CARMIL3 mRNA (PMID 36041667)
- [the compound co-treated with Genistein] results in increased methylation of CARS2 gene (PMID 28505145)

Compound: bisphenol A (MeSH C006780)
